Pathway: UDP-N-acetyl-alpha-D-glucosamine biosynthesis
Organism: Bacillus cereus (strain ZK / E33L)

Class: Nucleotide-sugar biosynthesis

Sub-pathway: N-acetyl-alpha-D-glucosamine 1-phosphate from alpha-D-glucosamine 6-phosphate (route II)
Step 2 of 2: Bifunctional protein GlmU, gene glmU (BCE33L0044), UniProt Q63HI4, EC 2.7.7.23, 2.3.1.157
  alpha-D-glucosamine 1-phosphate + acetyl-CoA = N-acetyl-alpha-D-glucosamine 1-phosphate + CoA + H(+) [RHEA:13725]
  N-acetyl-alpha-D-glucosamine 1-phosphate + UTP + H(+) = UDP-N-acetyl-alpha-D-glucosamine + diphosphate [RHEA:13509]
  Cofactors: Mg(2+)
  Location: Cytoplasm
  Evidence for the pathway: by sequence model

Sub-pathway: UDP-N-acetyl-alpha-D-glucosamine from N-acetyl-alpha-D-glucosamine 1-phosphate
Step 1 of 1: Bifunctional protein GlmU, gene glmU (BCE33L0044), UniProt Q63HI4, EC 2.7.7.23, 2.3.1.157
  alpha-D-glucosamine 1-phosphate + acetyl-CoA = N-acetyl-alpha-D-glucosamine 1-phosphate + CoA + H(+) [RHEA:13725]
  N-acetyl-alpha-D-glucosamine 1-phosphate + UTP + H(+) = UDP-N-acetyl-alpha-D-glucosamine + diphosphate [RHEA:13509]
  Cofactors: Mg(2+)
  Location: Cytoplasm
  Evidence for the pathway: by sequence model
